NAD+ + Phenyl-acetaldehyde + H2O = NADH + Phenyl-acetic acid ( Phenylalanine degradation )
Source: INOH, through Pathway Commons. Organism: Homo sapiens.
The pairs below are inferred automatically from reactions and complexes. Any citations are for those, not for the pair itself. Where INOH names a whole class, such as kinases, every member is listed, tested or not.

Binary relations derived from the pathway's reactions:
Each of phenylacetaldehyde, phenylacetic acid is consumed under control of ALDH1A3, ALDH3A1, ALDH3B1, ALDH3B2.
phenylacetaldehyde is used to produce phenylacetic acid.
phenylacetic acid is used to produce phenylacetaldehyde.
Each of ALDH1A3, ALDH3A1, ALDH3B1, ALDH3B2 controls production of phenylacetaldehyde, phenylacetic acid.

Genes (4): ALDH1A3, ALDH3A1, ALDH3B1, ALDH3B2
Small molecules (2): phenylacetaldehyde; phenylacetic acid